[NiFe] hydrogenase maturation in Rhodobacter capsulatus (Rhodopseudomonas capsulata)

Class: Protein modification

Member: Hydrogenase maturation factor HypC, gene hypC, UniProt P40428
  Function: Involved in the maturation of [NiFe] hydrogenases. Involved in the biosynthesis of the Fe(CN)(2)CO cofactor.
  Evidence for the pathway: by similarity
Member: Hydrogenase maturation factor HypD, gene hypD, UniProt P26411
  Cofactors: [4Fe-4S] cluster
  Function: Involved in the maturation of [NiFe] hydrogenases. Involved in the biosynthesis of the Fe(CN)(2)CO cofactor.
  Evidence for the pathway: by similarity
Member: Carbamoyl dehydratase HypE, gene hypE, UniProt P26412, EC 4.2.1.-
  C-terminal S-carboxamide-L-cysteinyl-[HypE protein] + ATP = C-terminal S-cyanate-L-cysteinyl-[HypE protein] + ADP + phosphate + H(+) [RHEA:55644]
  Evidence for the pathway: by similarity
Member: Carbamoyltransferase HypF, gene hypF, UniProt Q02987, EC 6.2.-.-
  C-terminal L-cysteinyl-[HypE protein] + carbamoyl phosphate + ATP + H2O = C-terminal S-carboxamide-L-cysteinyl-[HypE protein] + AMP + phosphate + diphosphate + H(+) [RHEA:55636]
  Evidence for the pathway: by similarity
